Caption: Anthranilate and PQS synthesis in P. aeruginosa. In P. aeruginosa, anthranilate is made via three separate enzymatic pathways. The kynurenine pathway degrades tryptophan into anthranilate via the KynABU enzymatic pathway, while anthranilate is synthesized from chorismate by two separate anthranilate synthases, PhnAB and TrpEG. Anthranilate can be used as a precursor for many compounds, including tryptophan and 4-quinolones.
Paper: A Conserved Suppressor Mutation in a Tryptophan Auxotroph Results in Dysregulation of Pseudomonas Quinolone Signal Synthesis. Claire A. Knoten, et al. J Bacteriol. 2014 Jul;196(13):2413-2422. PMC4054161, F1
Pathway figure: Anthranilate and PQS synthesis in P
